Type: protein
Organism: Homo sapiens

Curated causal relations that act on it:
- SEMA3A (Semaphorin-3A) up-regulates the activity of [this protein] by binding.
  Evidence (PMID 25335892; Homo sapiens, endothelial cell, U-87MG cell): We provide evidence suggesting that, in endothelial cells and glioblastoma cells, plexin-A4 is a required component of both Sema3A and Sema3B receptor complexes and inhibition of its expression nullifies both Sema3A and Sema3B signaling. The specificity for Sema3A or Sema3B is determined by the presence of [this protein] in Sema3A receptors and plexin-A2 in Sema3B receptors, and silencing each abrogates signaling by the appropriate semaphorin.

Regulated entity: PLXNA1
Identifier: Q9UIW2
Protein name: Plexin-A1